Organism: Homo sapiens
Assembly: Hetero-42 mer

Components:
- precursor messenger RNA (CHEBI:139356), 1 copy
- PLRG1 (Pleiotropic regulator 1, UniProt O43660), 1 copy
- AQR (RNA helicase aquarius, UniProt O60306), 1 copy
- CDC40 (Pre-mRNA-processing factor 17, UniProt O60508), 1 copy
- BCAS2 (Pre-mRNA-splicing factor SPF27, UniProt O75934), 1 copy
- SYF2 (Pre-mRNA-splicing factor SYF2, UniProt O95926), 1 copy
- SNRPB2 (U2 small nuclear ribonucleoprotein B'', UniProt P08579), 1 copy
- SNRPA1 (U2 small nuclear ribonucleoprotein A', UniProt P09661), 1 copy
- SNRPB (Small nuclear ribonucleoprotein-associated proteins B and B', UniProt P14678), 2 copies
- BUD31 (Protein BUD31 homolog, UniProt P41223), 1 copy
- SNRPE (Small nuclear ribonucleoprotein E, UniProt P62304), 2 copies
- SNRPF (Small nuclear ribonucleoprotein F, UniProt P62306), 2 copies
- SNRPG (Small nuclear ribonucleoprotein G, UniProt P62308), 2 copies
- SNRPD1 (Small nuclear ribonucleoprotein Sm D1, UniProt P62314), 2 copies
- SNRPD2 (Small nuclear ribonucleoprotein Sm D2, UniProt P62316), 2 copies
- SNRPD3 (Small nuclear ribonucleoprotein Sm D3, UniProt P62318), 2 copies
- SNW1 (SNW domain-containing protein 1, UniProt Q13573), 1 copy
- EFTUD2 (116 kDa U5 small nuclear ribonucleoprotein component, UniProt Q15029), 1 copy
- CWF19L2 (Pre-mRNA splicing factor CWF19L2, UniProt Q2TBE0), 1 copy
- PRPF8 (Pre-mRNA-processing-splicing factor 8, UniProt Q6P2Q9), 1 copy
- SNRNP40 (U5 small nuclear ribonucleoprotein 40 kDa protein, UniProt Q96DI7), 1 copy
- CDC5L (Cell division cycle 5-like protein, UniProt Q99459), 1 copy
- CRNKL1 (Crooked neck-like protein 1, UniProt Q9BZJ0), 1 copy
- XAB2 (Pre-mRNA-splicing factor SYF1, UniProt Q9HCS7), 1 copy
- RBM22 (Pre-mRNA-splicing factor RBM22, UniProt Q9NW64), 1 copy
- CWC15 (Spliceosome-associated protein CWC15 homolog, UniProt Q9P013), 1 copy
- PRPF19 (Pre-mRNA-processing factor 19, UniProt Q9UMS4), 4 copies
- PPIE (Peptidyl-prolyl cis-trans isomerase E, UniProt Q9UNP9), 1 copy
- PPIL1 (Peptidyl-prolyl cis-trans isomerase-like 1, UniProt Q9Y3C6), 1 copy
- RNA URS00006767A8_9606, 1 copy
- RNA URS00006A1489_9606, 1 copy
- RNA URS000075BAAE_9606, 1 copy

EC: 3.6.4.13, 5.2.1.8, 2.3.2.27
Rhea reactions: RHEA:13065, RHEA:16237
PDB structures: 6ID0
hu.MAP: huMAP3_00352.1
Evidence: physical interaction evidence used in manual assertion (ECO:0000353); emdb:EMD-9646
References: PMID 39068178, PMID 30315277, PMID 31476650, PMID 38658629, PMID 35705093, PMID 30728453

Complex: Intron Lariat Spliceosome, type 1 complex
Complex Portal accession: CPX-26480
Also called: ILS1 spliceosome complex

Intron lariat spliceosomal step 1 complex involved in the disassembly of the spliceosome through DHX8-mediated release of the ligated exon. The spliceosome executes pre-mRNA splicing through a highly dynamic series of compositional and conformational transitions encompassing assembly, activation, catalysis and disassembly of a highly dynamic structure, involving the binding and release of the small nuclear RNAs (snRNA) and protein factors which remove intronic sequence from pre-mRNA. Spliceosome stages are characterized as E, A, B and remodelling of the pre-catalytic spliceosome B complex into the activated spliceosome B-act and subsequently, the catalytically activated spliceosome C* complex to carry out two RNA-catalysed transesterification reactions that lead to intron removal and splicing together of the flanking 5' and 3'-exons. The B-act to C transitions involve extensive re-shuffling of spliceosome components; the B-act to C transition, propelled by the ATPase helicases is less dramatic compared to the B to B-act transition but involves a flux of considerably more proteins than the C to C* and P (post-catalytic spliceosome) to ILS (intron lariat spliceosome) transitions, which is driven by the ATPase/helicases DHX38 (Q92620) and DHX8, respectively.

Properties: The ILS exists in two conformations, described as ILS1 (this complex) and ILS2. The transition from the P (CPX-26479) to the ILS1 spliceosome is driven by DHX8 which results in the release of the ligated exon, and the shedding of several other P spliceosome components.

Gene Ontology: post-mRNA release spliceosomal complex (GO:0071014); mRNA splicing, via spliceosome (GO:0000398); spliceosomal complex (GO:0005681)